5beta-Cholestane-3alpha,7alpha-diol (cpd03235) in ModelSEED biochemistry

formula C27H48O2, charge 0, mass 404.0; SMILES CC(C)CCC[C@@H](C)[C@H]1CC[C@H]2[C@@H]3[C@H](O)C[C@@H]4C[C@H](O)CC[C@]4(C)[C@H]3CC[C@]12C; InChIKey APYVEUGLZHAHDJ-TVRYRFOISA-N

Synonyms: 3alpha,7alpha-Dihydroxy-5beta-cholestane; 3alpha,7alpha-dihydroxy-5beta-cholestane; Dihydroxycoprostane

KEGG C05452; MetaCyc CPD-7238; ChEBI 28047; BiGG xol7ah2

Formed in:
- H+ + 7alpha-Hydroxy-5beta-cholestan-3-one + NADH-P-OR-NOP <=> 5beta-Cholestane-3alpha,7alpha-diol + NAD-P-OR-NOP (rxn25879, EC 1.1.1.213)
Consumed in:
- NADPH + O2 + H+ + 5beta-Cholestane-3alpha,7alpha-diol => H2O + NADP + 5beta-Cholestane-3alpha,7alpha,26-triol (rxn03283, EC 1.14.13.15)
- NAD + 5beta-Cholestane-3alpha,7alpha-diol <=> NADH + H+ + 7alpha-Hydroxy-5beta-cholestan-3-one (rxn03292, EC 1.1.1.213, 1.1.1.50)
- NADP + 5beta-Cholestane-3alpha,7alpha-diol <=> NADPH + H+ + 7alpha-Hydroxy-5beta-cholestan-3-one (rxn03293, EC 1.1.1.213, 1.1.1.50)
- NADPH + O2 + H+ + 5beta-Cholestane-3alpha,7alpha-diol => H2O + NADP + 3alpha,7alpha,12alpha-Trihydroxycoprostane (rxn04983, EC 1.14.13.96)
- O2 + H+ + 5beta-Cholestane-3alpha,7alpha-diol + NADH-P-OR-NOP <=> H2O + 3alpha,7alpha,12alpha-Trihydroxycoprostane + NAD-P-OR-NOP (rxn17112, EC 1.14.13.96)
- NADPH + O2 + H+ + 5beta-Cholestane-3alpha,7alpha-diol => H2O + NADP + (25R)-5beta-cholestane-3alpha,7alpha,26-triol (rxn25880, EC 1.14.13.15)
- NADH + O2 + H+ + 5beta-Cholestane-3alpha,7alpha-diol => H2O + NAD + 3alpha,7alpha,12alpha-Trihydroxycoprostane (rxn35628, EC 1.14.13.96)
- 3 O2 + 5 H+ + 5beta-Cholestane-3alpha,7alpha-diol + 6 Reduced-adrenal-ferredoxins <=> 4 H2O + 3alpha,7alpha-Dihydroxy-5beta-cholestanate + 6 Oxidized-adrenal-ferredoxins (rxn42798, EC 1.14.15.15)
- O2 + 2 H+ + 5beta-Cholestane-3alpha,7alpha-diol + 2 Reduced-adrenal-ferredoxins <=> H2O + (25R)-5beta-cholestane-3alpha,7alpha,26-triol + 2 Oxidized-adrenal-ferredoxins (rxn47421)
- O2 + 5beta-Cholestane-3alpha,7alpha-diol + Reduced flavin <=> H2O + H+ + 3alpha,7alpha,12alpha-Trihydroxycoprostane + Flavin (rxn47623, EC 1.14.14.139)
- O2 + 5beta-Cholestane-3alpha,7alpha-diol + reduced [NADPH--hemoprotein reductase] <=> H2O + H+ + 3alpha,7alpha,12alpha-Trihydroxycoprostane + oxidized [NADPH--hemoprotein reductase] (rxn48972)
- O2 + 5beta-Cholestane-3alpha,7alpha-diol + reduced [NADPH--hemoprotein reductase] <=> H2O + H+ + 5beta-cholestane-3alpha,7alpha,25-triol + oxidized [NADPH--hemoprotein reductase] (rxn56303)